Reaction catalysed:
- an N,N'-diacetylchitobiosyl-diphospho-di-trans,poly-cis-dolichol + GDP-alpha-D-mannose = a beta-D-Man-(1->4)-beta-D-GlcNAc-(1->4)-alpha-D-GlcNAc-diphospho-di-trans,poly-cis-dolichol + GDP + H(+)
Rhea reactions: an N,N'-diacetylchitobiosyl-diphospho-di-trans,poly-cis-dolichol + GDP-alpha-D-mannose = a beta-D-Man-(1->4)-beta-D-GlcNAc-(1->4)-alpha-D-GlcNAc-diphospho-di-trans,poly-cis-dolichol + GDP + H(+) (RHEA:13865)
Pathways recorded on its proteins:
- Protein modification; protein glycosylation (13)

Swiss-Prot proteins (13 in 13 organisms):
- Candida albicans (strain SC5314 / ATCC MYA-2876) (Yeast): ALG1 (Q59Q79)
- Candida glabrata (strain ATCC 2001 / BCRC 20586 / JCM 3761 / NBRC 0622 / NRRL Y-65 / CBS 138) (Yeast) (Nakaseomyces glabratus): ALG1 (Q6FLZ2)
- Debaryomyces hansenii (strain ATCC 36239 / CBS 767 / BCRC 21394 / JCM 1990 / NBRC 0083 / IGC 2968) (Yeast) (Torulaspora hansenii): ALG1 (Q6BS98)
- Dictyostelium discoideum (Social amoeba): alg1 (P90522)
- Eremothecium gossypii (strain ATCC 10895 / CBS 109.51 / FGSC 9923 / NRRL Y-1056) (Yeast) (Ashbya gossypii): ALG1 (Q75BA5)
- Homo sapiens (Human): ALG1 (Q9BT22)
- Kluyveromyces lactis (strain ATCC 8585 / CBS 2359 / DSM 70799 / NBRC 1267 / NRRL Y-1140 / WM37) (Yeast) (Candida sphaerica): ALG1 (Q6CVU2)
- Mus musculus (Mouse): Alg1 (Q921Q3)
- Pongo abelii (Sumatran orangutan) (Pongo pygmaeus abelii): ALG1 (Q5R7A2)
- Saccharomyces cerevisiae (strain ATCC 204508 / S288c) (Baker's yeast): ALG1 (P16661)
- Schizosaccharomyces pombe (strain 972 / ATCC 24843) (Fission yeast): alg1 (O13933)
- Trichophyton mentagrophytes (strain ATCC MYA-4681 / CBS 112371) (Arthroderma benhamiae): ARB_01551 (D4AZD1)
- Yarrowia lipolytica (strain CLIB 122 / E 150) (Yeast) (Candida lipolytica): ALG1 (Q6C3K2)

This is EC 2.4.1.142, chitobiosyldiphosphodolichol beta-mannosyltransferase.
Other names: GDP-mannose-dolichol diphosphochitobiose mannosyltransferase; guanosine diphosphomannose-dolichol diphosphochitobiose mannosyltransferase
Class: Transferases (EC 2.-.-.-) > Glycosyltransferases (EC 2.4.-.-) > Hexosyltransferases (EC 2.4.1.-)
